NTF2-related export protein 1/2
KEGG ortholog K14285
Symbol: NXT1_2, P15

[Pathways]
Ribosome biogenesis in eukaryotes (map03008)
Nucleocytoplasmic transport (map03013)
mRNA surveillance pathway (map03015)
Amyotrophic lateral sclerosis (map05014)
Influenza A (map05164)

[Functional classification]
KEGG Orthology (KO) > Brite Hierarchies > Protein families: genetic information processing > Messenger RNA biogenesis
KEGG Orthology (KO) > Brite Hierarchies > Protein families: genetic information processing > Ribosome biogenesis
Messenger RNA biogenesis > Eukaryotic type > mRNA surveillance and transport factors > Transport factors > Nuclear pore complex
Ribosome biogenesis > Eukaryotic type > Pre-60S particles > Export and cytoplasmic maturation factors

[Genes in model organisms]
Homo sapiens (human): NXT1, NXT2
Mus musculus (house mouse): Nxt2, Nxt1
Drosophila melanogaster (fruit fly): Nxt1
Caenorhabditis elegans (nematode): nxt-1
Rattus norvegicus (rat): Nxt1, Nxt2
Danio rerio (zebrafish): nxt2
Schizosaccharomyces pombe (fission yeast): nxt1

[Cross-references]
TC: 1.I.1.1

[References]
Levesque L et al. RNA export mediated by tap involves NXT1-dependent interactions with the nuclear pore complex. J Biol Chem 276:44953-62 (2001) doi:10.1074/jbc.M106558200
Herold A et al. TAP (NXF1) belongs to a multigene family of putative RNA export factors with a conserved modular architecture. Mol Cell Biol 20:8996-9008 (2000) doi:10.1128/MCB.20.23.8996-9008.2000
Guzik BW et al. NXT1 (p15) is a crucial cellular cofactor in TAP-dependent export of intron-containing RNA in mammalian cells. Mol Cell Biol 21:2545-54 (2001) doi:10.1128/MCB.21.7.2545-2554.2001
